Reaction catalysed:
- 4-methylsulfanyl-2-oxobutanoate + L-glutamine = 2-oxoglutaramate + L-methionine
Rhea reactions: 4-methylsulfanyl-2-oxobutanoate + L-glutamine = 2-oxoglutaramate + L-methionine (RHEA:30391)
Cofactors recorded on its proteins: pyridoxal 5'-phosphate (1)
Pathways recorded on its proteins:
- Amino-acid biosynthesis; L-methionine biosynthesis via salvage pathway; L-methionine from S-methyl-5-thio-alpha-D-ribose 1-phosphate (1)

Swiss-Prot proteins (1 in 1 organisms):
- Bacillus subtilis (strain 168): mtnE (O31665)

This is EC 2.6.1.117, L-glutamine--4-(methylsulfanyl)-2-oxobutanoate aminotransferase.
Class: Transferases (EC 2.-.-.-) > Transferring nitrogenous groups (EC 2.6.-.-) > Transaminases (EC 2.6.1.-)
Comments:
- A pyridoxal 5'-phosphate protein.
- The enzyme, found in both prokaryotes and eukaryotes, catalyzes the last reaction in a methionine salvage pathway.
- In mammals this activity is catalyzed by the multifunctional glutamine transaminase K (cf. EC 2.6.1.64).
